Reaction: ubiquinol-9 = ubiquinone-9
Not balanced or not checked.

The same reaction in each source database:
- ModelSEED: 2 H+ + Ubiquinone-9 = ubiquinol(9)

Names: RXN0-5244.c.chlamyexp.CPD-9957_UBIQUINONE-9

Source identifiers: ModelSEED rxn38984
MetaNetX MNXR182666
